Glutaconyl-1-CoA (cpd01599) in ModelSEED biochemistry

formula C26H35N7O19P3S, charge -5, mass 875.0; SMILES CC(C)(COP(=O)([O-])OP(=O)([O-])OC[C@H]1O[C@@H](n2cnc3c(N)ncnc32)[C@H](O)[C@@H]1OP(=O)([O-])[O-])[C@@H](O)C(=O)NCCC(=O)NCCSC(=O)/C=C/CC(=O)[O-]; InChIKey URTLOTISFJPPOU-DEGQQWIJSA-I

Synonyms: (2E)-4-carboxybut-2-enoyl-CoA; (2E)-4-Carboxybut-2-enoyl-CoA; (2E)-glutaconyl-CoA; (E)-glutaconyl-CoA; (E)-Glutaconyl-CoA; 3'-phosphonatoadenosine 5'-{3-[(3R)-4-({3-[(2-{[(2E)-4-carboxylatobut-2-enoyl]sulfanyl}ethyl)amino]-3-oxopropyl}amino)-3-hydroxy-2,2-dimethyl-4-oxobutyl] diphosphate}; 4-Carboxybut-2-enoyl-CoA; Glutaconyl-CoA

KEGG C02411; MetaCyc GLUTACONYL-COA; ChEBI 57353

Formed in:
- Acetyl-CoA + Glutaconic acid <=> Acetate + Glutaconyl-1-CoA (rxn02740, EC 2.8.3.12)
- Glutaryl-CoA + A <=> Glutaconyl-1-CoA + AH2 (rxn06938, EC 1.3.99.32, 1.3.99.7)
- Glutaryl-CoA + ETF-Oxidized <=> Glutaconyl-1-CoA + ETF-Reduced (rxn19839, EC 1.3.8.-)
- Glutaryl-CoA + Acceptor <=> Glutaconyl-1-CoA + Donor-H2 (rxn23274, EC 1.3.99.32)
- Glutaconyl-1-CoA [inside] <=> Glutaconyl-1-CoA [outside] (rxn33326)
- Glutaryl-CoA + Electron-transferring flavoprotein <=> Glutaconyl-1-CoA + Reduced electron-transferring flavoprotein (rxn39990)
- H+ + Glutaryl-CoA + oxidized [electron-transfer flavoprotein] <=> Glutaconyl-1-CoA + Reduced electron-transferring flavoprotein (rxn49360)
- O2 + Glutaryl-CoA => H2O2 + Glutaconyl-1-CoA (rxn51146)
- Glutaryl-CoA + Sulfur-Acceptors <=> 2 H+ + Glutaconyl-1-CoA + Donor-H2 (rxn52465)
- (S)-3-hydroxyglutaryl-CoA <=> H2O + Glutaconyl-1-CoA (rxn56530)
Consumed in:
- H+ + Glutaconyl-1-CoA => CO2 + Crotonyl-CoA (rxn02169, EC 4.1.1.70, 7.2.4.e)
- H2O + Glutaconyl-1-CoA <=> 2-Hydroxyglutaryl-CoA (rxn02768, EC 4.2.1.-, 4.2.1.167)
- H2O + Glutaconyl-1-CoA <=> 4-carboxy-3-hydroxybutanoyl-coa (rxn12255)
- FADH2 + Glutaconyl-1-CoA => FAD + Glutaryl-CoA (rxn12264)
- H+ [inside] + Na+ [inside] + Glutaconyl-1-CoA [inside] <=> CO2 [inside] + Crotonyl-CoA [inside] + Na+ [outside] (rxn49583)